Organism: Psychrobacter cryohalolentis (strain ATCC BAA-1226 / DSM 17306 / VKM B-2378 / K5)

Sub-pathway: dUMP from dCTP (dUTP route)
Step 1 of 2: dCTP deaminase, gene dcd (Pcryo_1588), UniProt Q1QAD8, EC 3.5.4.13
  dCTP + H2O + H(+) = dUTP + NH4(+) [RHEA:22680]
  Function: Catalyzes the deamination of dCTP to dUTP.
  Evidence for the pathway: by sequence model
Step 2 of 2: Deoxyuridine 5'-triphosphate nucleotidohydrolase, gene dut (Pcryo_0570), UniProt Q1QDA0, EC 3.6.1.23
  dUTP + H2O = dUMP + diphosphate + H(+) [RHEA:10248]
  Cofactors: Mg(2+)
  Evidence for the pathway: by sequence model

Pathway: dUMP biosynthesis (pyrimidine metabolism) in Psychrobacter cryohalolentis (strain ATCC BAA-1226 / DSM 17306 / VKM B-2378 / K5).
